GRM8 (Homo sapiens): relations recorded in Comparative Toxicogenomics Database
Pathway Commons computed the links between genes from records about chemicals. Many just mean that two genes share a chemical or a treatment in the cited papers.

GRM8 changes the state of KCNJ3; KCNJ6.
GRM8 is affected by 4,4'-sulfonyldiphenol [PMID 31601247]; O-methyleugenol [PMID 32234424]; Resveratrol [PMID 23557933]; S-(1,2-dichlorovinyl)-L-cysteine [PMID 35811015]; aflatoxin B1 [PMID 27153756]; all-trans-retinoic acid [PMID 23724009]; atrazine [PMID 22378314]; benzo[a]pyrene [PMID 27901495]; bisphenol A [PMID 31601247]; cadmium atom [PMID 21120746]; crocidolite asbestos [PMID 17331233]; cyclosporin A [PMID 27989131]; lipopolysaccharide [PMID 35811015]; sodium arsenite [PMID 28589171]; triclosan [PMID 30510588]; valproic acid [PMID 28001369, 29154799]; zoledronic acid [PMID 24714768].